Data on one enzyme class from the literature (BRENDA)
Reaction: a phytoceramide + 2 ferrocytochrome b5 + O2 + 2 H+ = a (2'R)-2'-hydroxyphytoceramide + 2 ferricytochrome b5 + H2O

Eckhardt, M.; Yaghootfam, A.; Fewou, S.; Z๖ller, I.; Gieselmann, V. A mammalian fatty acid hydroxylase responsible for the formation of alpha-hydroxylated galactosylceramide in myelin (2005), Biochem. J., 388, 245-254.
Organisms: Mus musculus
Substrates and products: monohexosylceramide + 2 ferrocytochrome b5 + O2 + 2 H+ -> 2'-hydroxymonohexosylceramide + 2 ferricytochrome b5 + H2O
Cofactors: cytochrome b5
Function: physiological function (transfection of FA2H cDNA in CHO cells leads to the formation of hexosylceramide containing alpha-hydroxylated fatty acid)
Localisation: endoplasmic reticulum
Source tissue: brain (expression in white matter. Time course of expression in brain closely follows the expression of myelin-specific genes, reaching a maximum at 2-3 weeks of age); kidney; skin; stomach; testis
Subunits: x * 71800, calculated, x * 70000, SDS-PAGE
Molecular weight: 70000 Da (x * 71800, calculated, x * 70000, SDS-PAGE); 71800 Da (x * 71800, calculated, x * 70000, SDS-PAGE)
Cloning: expression in CHO cells

Meixner, M.; Jungnickel, J.; Grothe, C.; Gieselmann, V.; Eckhardt, M. Myelination in the absence of UDP-galactose: Ceramide galactosyl-transferase and fatty acid 2-hydroxylase (2011), BMC Neurosci., 12, 22.
Organisms: Mus musculus
Function: physiological function (fatty acid 2-hydroxylase Fa2h/UDP-galactose:ceramide galactosyltransferase Cgt double-deficient mice lack sulfatide, GalCer, and in addition 2-hydroxylated fatty acid-galactosylceramide and sphingomyelin. Compared to Cgt-/- mice the amount of GlcCer in central nervous system myelin is strongly reduced in Fa2h-/-/Cgt-/- mice by more than 80%. This is accompanied by a significant increase in sphingomyelin, which is the predominant sphingolipid in Fa2h-/-/Cgt-/- mice. Compact myelin is formed in Fa2h-/-/Cgt-/- mice, and g-ratios of myelinated axons in the spinal cord of 4-week-old Fa2h-/-/Cgt-/- mice do not differ significantly from that of Cgt-/- mice, and there is no obvious phenotypic difference between Fa2h-/-/Cgt-/- and Cgt-/- mice)

Herrero, A.B.; Astudillo, A.M.; Balboa, M.A.; Cuevas, C.; Balsinde, J.; Moreno, S. Levels of SCS7/FA2H-mediated fatty acid 2-hydroxylation determine the sensitivity of cells to antitumor PM02734 (2008), Cancer Res., 68, 9779-9787.
Organisms: Homo sapiens, Saccharomyces cerevisiae
Function: physiological function (silencing of sphingolipid fatty acyl 2-hydroxylase Fa2h turns the cells resistant to synthetic antitumor drug PM02734, i.e. elisidepsin. Overexpression of Fa2H leads to an increased sensitivity to PM02734) [Homo sapiens]; physiological function (silencing of sphingolipid fatty acyl 2-hydroxylase Scs7 turns the cells resistant to synthetic antitumor drug PM02734, i.e. elisidepsin. Overexpression of Scs7 renders the cells hypersensitive to PM02734) [Saccharomyces cerevisiae]
Cloning: expression in HCT116 cells [Homo sapiens]
Application: medicine (silencing of sphingolipid fatty acyl 2-hydroxylase Fa2h turns the cells resistant to synthetic antitumor drug PM02734, i.e. elisidepsin. Overexpression of Fa2H leads to an increased sensitivity to PM02734. Exogenous addition of the 2-hydroxylated fatty acid 2-hydroxy palmitic acid to different human cell lines increases their sensitivity to the cytotoxic compound) [Homo sapiens]

Hama, H.; Young, D.A.; Radding, J.A.; Ma, D.; Tang, J.; Stock, S.D.; Takemoto, J.Y. Requirement of sphingolipid alpha-hydroxylation for fungicidal action of syringomycin E (2000), FEBS Lett., 478, 26-28.
Organisms: Saccharomyces cerevisiae
Function: physiological function (a yeast strain that lacks the FAH1 gene is resistant to antifungal cyclic lipodepsinonapeptide syringomycin E)

Mitchell, A.; Martin, C. Fah1p, a Saccharomyces cerevisiae cytochrome b5 fusion protein, and its Arabidopsis thaliana homolog that lacks the cytochrome b5 domain both function in the alpha-hydroxylation of sphingolipid-associated very long chain fatty acids (1997), J. Biol. Chem., 272, 28281-28288.
Organisms: Saccharomyces cerevisiae
Cofactors: cytochrome b5 (expression of the FAH1 cytochrome b5 domain in Escherichia coli produces a soluble protein that exhibits the typical oxidized versus reduced differential absorbance spectra of cytochrome b5)
Function: physiological function (disruption of the FAH1 gene does not give any visible phenotype, and there is no observable difference in content or distribution of the most abundant long chain saturated and unsaturated 14-18-carbon fatty acid species. The gene-disrupted DELTAfah1 strain shows an approximately 40fold reduction of alpha-hydroxy-fatty acid 26:0 and a complementary increase in fatty acid 26:0. Expression of Arabidopsis thaliana FAH1 gene, which does not contain the cytochrome b5 domain, in the Saccharomyces cerevisiae DELTAfah1 strain produces an approximately 25fold increase in alpha-hydroxyfatty acid 26:0 and reduces the levels of its 26-carbon precursor)
Localisation: membrane (protein is predicted to have two hydrophobic domains, each capable of spanning the membrane twice, and has the HX(2-3)(XH)H motifs that are characteristic of membrane-bound fatty acid desaturases)

Alderson, N.; Rembiesa, B.; Walla, M.; Bielawska, A.; Bielawski, J.; Hama, H. The human FA2H gene encodes a fatty acid 2-hydroxylase (2004), J. Biol. Chem., 279, 48562-48568.
Organisms: Homo sapiens
Cofactors: cytochrome b5 (FA2H protein contains an N-terminal cytochrome b5 domain)
Function: physiological function (COS7 cells expressing human FA2H contain 3-20fold higher levels of 2-hydroxyceramides (C16, C18, C24, and C24:1) and 2-hydroxy fatty acids compared with control cells)
Localisation: membrane (protein contains four potential transmembrane domains)
Source tissue: brain; colon
Variants: FA2H lacking the N-terminal cytochrome b5 domain has little activity

Uchida, Y.; Hama, H.; Alderson, N.L.; Douangpanya, S.; Wang, Y.; Crumrine, D.A.; Elias, P.M.; Holleran, W.M. Fatty acid 2-hydroxylase, encoded by FA2H, accounts for differentiation-associated increase in 2-OH ceramides during keratinocyte differentiation (2007), J. Biol. Chem., 282, 13211-13219.
Organisms: Homo sapiens
Substrates and products: 2-hydroxylation of fatty acid by FA2H occurs prior to generation of ceramides/glucosylceramides. FA2H expression and 2-hydroxy-free fatty acid production increase early in keratinocyte differentiation, production of 2-hydroxyceramides/2-hydroxyglucosylceramides with longer chain amide-linked fatty acids (more than C24) increases later
Function: physiological function (FA2H-siRNA suppresses 2-hydroxylase activity and decreases 2-hydroxyceramide/2-hydroxyglucosylceramide levels. Keratinocytes transduced with FA2H-siRNA contain abnormal epidermal lamellar bodies and do not form the normal extracellular lamellar membranes required for the epidermal permeability barrier)
Expression: up-regulated (differentiation-dependent up-regulation of ceramide synthesis and fatty acid elongation is accompanied by up-regulation of FA2H)
Source tissue: epidermis (FA2H is expressed in cultured human keratinocytes and human epidermis, with FA2H expression and fatty acid 2-hydroxylase activity increasing with differentiation); keratinocyte (FA2H is expressed in cultured human keratinocytes and human epidermis, with FA2H expression and fatty acid 2-hydroxylase activity increasing with differentiation)

Alderson, N.L.; Hama, H. Fatty acid 2-hydroxylase regulates cAMP-induced cell cycle exit in D6P2T Schwannoma cells (2009), J. Lipid Res., 50, 1203-1208.
Organisms: Rattus norvegicus
Function: physiological function (partial silencing of fatty acid 2-hydroxylase FA2H in D6P2T cells results in 60-70% reduction of hydroxyl fatty acid-dihydroceramide and hydroxyl fatty acid-ceramide, with no effect on nonhydroxy dihydroceramide and ceramide.Under these conditions, dibutyryl-cAMP no longer induces cell cycle exit, and cells continue to grow and divide. FA2H silencing prevents dibutyryl-cAMP-induced upregulation of cyclin-dependent kinase inhibitors p21 and p27)
Expression: up-regulated (treatment of D6P2T Schwannoma cells with dibutyryl-cAMP induces exit from the cell cycle with concomitant upregulation of FA2H)
Source tissue: RT4-D6P2T cell

Guo, L.; Zhang, X.; Zhou, D.; Okunade, A.; Su, X. Stereospecificity of fatty acid 2-hydroxylase and differential functions of 2-hydroxy fatty acid enantiomers (2012), J. Lipid Res., 53, 1327-1335.
Organisms: Homo sapiens, Mus musculus
Substrates and products: FA2H is stereospecific for the production of (R)-enantiomers [Mus musculus]; initiates fatty acid alpha-oxidation and is also responsible for the biosynthesis of 2-hydroxy fatty acid-containing sphingolipids in mammalian cells [Homo sapiens]; palmitic acid + 2 ferrocytochrome b5 + O2 + 2 H+ -> (R)-2-hydroxypalmitic acid + 2 ferricytochrome b5 + H2O (product: FA2H is stereospecific for the production of (R)-enantiomers) [Homo sapiens]
Function: physiological function (FA2H knockdown in adipocytes increases diffusional mobility of raft-associated lipids, leading to reduced GLUT4 protein level, glucose uptake, and lipogenesis) [Mus musculus]
Source tissue: 3T3-L1 cell [Mus musculus]
Cloning: expression in CHO cell [Homo sapiens]

Dan, P.; Edvardson, S.; Bielawski, J.; Hama, H.; Saada, A. 2-hydroxylated sphingomyelin profiles in cells from patients with mutated fatty acid 2-hydroxylase (2011), Lipids Health Dis., 10, 84.
Organisms: Homo sapiens
Application: medicine (in blood and fibroblasts from patients harboring a deleterious FA2H mutatation, hydroxylated fatty acid sphingomyelin is present in normal amounts in patient lymphocytes, but decreases to a different extent in fibroblasts and erythrocytes)

Tani, M.; Kuge, O. Requirement of a specific group of sphingolipid-metabolizing enzyme for growth of yeast Saccharomyces cerevisiae under impaired metabolism of glycerophospholipids (2010), Mol. Microbiol., 78, 395-413.
Organisms: Saccharomyces cerevisiae
Function: physiological function (Deletion of hydroxylase scs7 causes synthetic lethality in combination deletion of phosphoinositide phosphatase SAC1. Overexpression of PSS1 encoding phosphatidylserine synthase complements the growth defects of scs7 deletion cells under SAC1-repressive conditions, and overexpression of Arf-GAP AGE1, which encodes aprotein related to membrane trafficking, also complements)

Dunn, T.M.; Haak, D.; Monaghan, E.; Beeler, T.J. Synthesis of monohydroxylated inositolphosphorylceramide (IPC-C) in Saccharomyces cerevisiae requires Scs7p, a protein with both a cytochrome b5-like domain and a hydroxylase/desaturase domain (1998), Yeast, 14, 311-321.
Organisms: Saccharomyces cerevisiae
Cofactors: cytochrome b5 (protein contains a cytochrome b5-like domain and a domain that resembles the family of cytochrome b5-dependent enzymes that use iron and oxygen to catalyse desaturation or hydroxylation of fatty acids)
Function: physiological function (mutants lacking Scs7 fail to accumulate the inositolphosphorylceramide species, IPC-C, which is the predominant form found in wild-type cells. Instead scs7 mutants accumulate an IPC-B species believed to be unhydroxylated on the amide-linked C26-fatty acid. Elimination of the gene suppresses the Ca2+-sensitive phenotype of csg1 and csg2 mutants. The CSG1 and CSG2 genes are required for mannosylation of IPC-C)

Li, R.; Xin, S.; Tao, C.; Jin, X.; Li, H. Cotton ascorbate oxidase promotes cell growth in cultured tobacco bright Yellow-2 cells through generation of apoplast oxidation (2017), Int. J. Mol. Sci., 18, 1346.
Organisms: Mus musculus
Expression: up-regulated (nimodipine promotes expression of fatty acid 2-hydroxylase in a surgical stress model based on Neuro2a cells)
Source tissue: Neuro2A cell

Zhu, G.; Koszelak-Rosenblum, M.; Connelly, S.M.; Dumont, M.E.; Malkowski, M.G. The crystal structure of an integral membrane fatty acid alpha-hydroxylase (2015), J. Biol. Chem., 290, 29820-29833 .
Organisms: Saccharomyces cerevisiae
Natural substrates and products: a phytoceramide + 2 ferrocytochrome b5 + O2 + 2 H+ -> a (2'R)-2'-hydroxyphytoceramide + 2 ferricytochrome b5 + H2O
Substrates and products: a phytoceramide + 2 ferrocytochrome b5 + O2 + 2 H+ -> a (2'R)-2'-hydroxyphytoceramide + 2 ferricytochrome b5 + H2O (a phytoceramide, containing a 26-carbon very-long-chain fatty acid (VLCFA) moiety, is used as the model substrate); molecular dynamics simulations, allows modeling of a ceramide substrate below the dimetal center of scScs7p; phytoceramide + ferrocytochrome b5 + O2 + H+ -> (2'R)-2'-hydroxyphytoceramide + ferricytochrome b5 + H2O
Cofactors: cytochrome b5 (the enzyme contains a cytochrome b5 domain fused to the catalytic domain at the N terminus of the enzyme)
Metals and ions: Zn2+ (the enzyme contains two zinc atoms); Zn2+ (the enzyme contains two zinc atoms coordinated by the side chains of 10 highly conserved histidines within a dimetal center located near the plane of the cytosolic membrane. The dimetal-binding site is located within the catalytic cap domain and is occupied by zinc atoms coordinated by the highly conserved histidine side chains from four histidine box motifs. Molecular dynamics simulations, allows modeling of a ceramide substrate below the dimetal center of scScs7p)
Function: evolution (FA2H/Scs7p belongs to a superfamily of integral membrane di-iron-containing enzymes that hydroxylate or desaturate lipid-based substrates via a reaction mechanism that is dependent on NADH and oxygen); important role of the dimetal-binding histidines in catalysis, residues Tyr322 and Asp323 are critical determinants involved in the hydroxylase reaction. Molecular dynamics simulations, structure-function analysis, and generation of a model of ceramide binding to enzyme Scs7p; physiological function (enzyme Scs7p is responsible for adding a hydroxyl group to the alpha-carbon of the VLCFA moiety of the ceramide substrate to generate inositol phosphoceramide, one of three major sphingolipids in yeast)
Localisation: endoplasmic reticulum; endoplasmic reticulum membrane (an integral membrane protein, the Scs7p core is composed of a helical catalytic cap domain that sits atop four transmembrane helices that anchor the enzyme in the endoplasmic reticulum); modeling of secondary structural elements of the scScs7p hydroxylase domain placed within a model lipid bilayer, overview
Variants: D323A (site-directed mutagenesis, the mutation results in partial loss of syringomycin E sensitivity); H173A (site-directed mutagenesis, the mutation results in partial loss of syringomycin E sensitivity); H244A (site-directed mutagenesis, the mutation results in major loss of syringomycin E sensitivity); H249A (site-directed mutagenesis, the mutation results in partial loss of syringomycin E sensitivity); H264A (site-directed mutagenesis, the mutation results in unaltered syringomycin E sensitivity compared to the wild-type); H268A (site-directed mutagenesis, the mutation results in partial loss of syringomycin E sensitivity); H271A (site-directed mutagenesis, the mutation results in major loss of syringomycin E sensitivity); H272A (site-directed mutagenesis, the mutation results in major loss of syringomycin E sensitivity); H326A (site-directed mutagenesis, the mutation results in major loss of syringomycin E sensitivity); H330A (site-directed mutagenesis, the mutation results in complete loss of syringomycin E sensitivity); H331A (site-directed mutagenesis, the mutation results in unaltered syringomycin E sensitivity compared to the wild-type); H345A (site-directed mutagenesis, the mutation results in major loss of syringomycin E sensitivity); H348A (site-directed mutagenesis, the mutation results in major loss of syringomycin E sensitivity); H349A (site-directed mutagenesis, the mutation results in major loss of syringomycin E sensitivity); generation of an scs7-DELTA strain from wild-type Saccharomyces cerevisiae strain BY4742. The model of DELTA95scScs7p mutant is inserted into a pre-equilibrated lipid bilayer comprised of 1-palmitoyl-2-oleoyl-sn-glycero-3-phosphocholine; Y319A (site-directed mutagenesis, the mutation results in unaltered syringomycin E sensitivity compared to the wild-type); Y322A (site-directed mutagenesis, the mutation results in major loss of syringomycin E sensitivity)
Subunits: the core structure is composed of a helical catalytic cap domain that sits atop four transmembrane helices that anchor the enzyme in the endoplasmic reticulum. The dimetal-binding site is located within the catalytic cap domain and is occupied by zinc atoms coordinated by the highly conserved histidine side chains from four histidine box motifs
Crystal structure: microbatch-under-oil method, using 20% polyethylene glycol 3350 (w/v), 100 mM HEPES, pH 7.0, 300 mM ammonium sulfate; purified recombinant wild-type scScs7p and mutant DELTA95scScs7p, microbatch-under-oil method, micxing of 0.002 ml of protein solution at 2.5 or 3.3 mg/ml with 0.002 ml of crystallization solution containing 10% PEG 2000, 100 mM sodium citrate, pH 5.6, and 50 mM ammonium sulfate, or 20% w/v PEG 3350, 100 mM HEPES, pH 7.0, and 300 mM ammonium sulfate, and then covering the drop with 0.05 ml of mineral oil, 2-7 days, 14°C, soaking in heavy atom solution saturated with K2HgI4, X-ray diffraction structure determination and analysis at 2.6-6.0 A resolution
Cloning: expressed in Saccharomyces cerevisiae strain BJ5460; gene SCS7, recombinant overexpression of ZZ/His6/MBP-tagged wild-type scScs7p and DELTA95scScs7p from plasmid pSGP46 in Saccharomyces cerevisiae strain BJ5460, recombinant expression of point mutants in enzyme-deficient Saccharomyces cerevisiae strain
Purification: immunoglobulin G-Sepharose 6 resin column chromatography and Superdex 200 gel filtration; recombinant tagged wild-type scScs7p and DELTA95scScs7p from Saccharomyces cerevisiae strain BJ5460 membranes by solubilization with beta-octyl glucoside, ultracentrifugation, affinity/immunoaffinity chromatography, and tag cleavage through rhinovirus 3C protease, which is removed by adding His-Select cobalt resin, followed by ultrafiltration and gel filtration

Takeda, S.; Ikeda, E.; Su, S.; Harada, M.; Okazaki, H.; Yoshioka, Y.; Nishimura, H.; Ishii, H.; Kakizoe, K.; Taniguchi, A.; Tokuyasu, M.; Himeno, T.; Watanabe, K.; Omiecinski, C.J.; Aramaki, H. DELTA9-THC modulation of fatty acid 2-hydroxylase (FA2H) gene expression possible involvement of induced levels of PPARalpha in MDA-MB-231 breast cancer cells (2014), Toxicology, 326, 18-24 .
Organisms: Homo sapiens
Expression: up-regulated (DELTA9-tetrahydrocannabinol together with induced levels of peroxisome proliferator-activated receptor alpha significantly stimulate the expression of fatty acid 2 hydroxylase)
Source tissue: MDA-MB-231 cell

Herzfeld, E.; Speh, L.; Strauss, C.; Scheller, C. Nimodipine but not nifedipine promotes expression of fatty acid 2-hydroxylase in a surgical stress model based on neuro2a cells (2017), Int. J. Mol. Sci., 18, E964 .
Organisms: Mus musculus
Function: physiological function (undifferentiated and differentiated Neuro2a cells are protected from mechanical, heat (42°C) and oxidative stress by nimodipine, or at least to a lower extent by nifedipine. Higher expression of enzyme FA2H induced by nimodipine may cause higher survival of Neuro2a cells stressed with surgery-like stressors)
Expression: up-regulated (fatty acid 2-hydroxylase (FA2H) is upregulated in vitro by nimodipine, a component of myelin synthesis. Nimodipine but not nifedipine increases FA2H protein levels and also significantly increases mRNA levels of FA2H in both undifferentiated and differentiated Neuro2a cells. Osmotic (NaCl) stress increases FA2H mRNA expression, synergistically with nifedipine-induced stress, overview)
Source tissue: Neuro-2a cell

Nagano, M.; Ishikawa, T.; Ogawa, Y.; Iwabuchi, M.; Nakasone, A.; Shimamoto, K.; Uchimiya, H.; Kawai-Yamada, M. Arabidopsis Bax inhibitor-1 promotes sphingolipid synthesis during cold stress by interacting with ceramide-modifying enzymes (2014), Planta, 240, 77-89 .
Organisms: Saccharomyces cerevisiae
Cofactors: cytochrome b5 a Cb5-like domain (Cb5LD)-containing protein
Activators (+): Bax inhibitor-1 from Arabidopsis thaliana, BI-1 (AtBI-1) protein interacts with the enzyme. Bax inhibitor-1 is a widely conserved cell death suppressor localized in the endoplasmic reticulum membrane. AtBI-1 binds cytochrome b5-like domain-containing proteins like fatty acid 2-hydroxylase 1

Enzyme: EC 1.14.18.6: 4-hydroxysphinganine ceramide fatty acyl 2-hydroxylase.
Class: Oxidoreductases > Acting on paired donors, with incorporation or reduction of molecular oxygen > With another compound as one donor, and incorporation of one atom of oxygen into the other donor
Synonyms: FA2H, AtFAH1, FA2H, FAH1, fatty acid 2-hydroxylase, fatty acid 2-hydroxylase 1, fatty acid alpha-hydroxylase, SCS7, Scs7p, scScs7p, sphingolipid alpha-hydroxylase
MetaCyc pathways: ceramide degradation by alpha-oxidation; sphingolipid biosynthesis (yeast)
Eckhardt 2005, Protein: Fa2h (Q5MPP0)
Eckhardt 2005, Names used: FA2H; fatty acid 2-hydroxylase
Meixner 2011, Protein: Fa2h (Q5MPP0)
Herrero 2008, Protein: FA2H (Q7L5A8) [Homo sapiens]; SCS7 (Q03529) [Saccharomyces cerevisiae]
Herrero 2008, Names used: FA2H [Homo sapiens]; SCS7 [Saccharomyces cerevisiae]
Mitchell 1997, Protein: SCS7 (Q03529)
Mitchell 1997, Names used: FAH1
Alderson 2004, Protein: FA2H (Q7L5A8)
Uchida 2007, Protein: FA2H (Q7L5A8)
Uchida 2007, Names used: FA2H
Alderson 2009, Names used: FA2H
Guo 2012, Protein: FA2H (Q7L5A8) [Homo sapiens]; Fa2h (Q5MPP0) [Mus musculus]
Dunn 1998, Protein: SCS7 (Q03529)
Li 2017, Names used: FA2H; fatty acid 2-hydroxylase
Zhu 2015, Protein: SCS7 (Q03529)
Zhu 2015, Names used: FA2H; fatty acid 2-hydroxylase; fatty acid alpha-hydroxylase; SCS7; Scs7p; scScs7p; sphingolipid alpha-hydroxylase
Takeda 2014, Names used: FA2H; fatty acid 2-hydroxylase
Herzfeld 2017, Protein: Fa2h (Q5MPP0)
Herzfeld 2017, Names used: FA2H; fatty acid 2-hydroxylase
Nagano 2014, Names used: AtFAH1; fatty acid 2-hydroxylase 1